Organism: Saccharomyces cerevisiae S288C
EC: 7.6.2.1
Location: Membrane; Multi-pass membrane protein
General function: Involved in nucleotide binding
Specific function: This magnesium-dependent enzyme catalyzes the hydrolysis of ATP coupled with the transport of phospholipids (Potential)

## Pathways
Lysolipid incorporation into ER (PW002532); Lysolipid incorporation into ER PC(10:0/10:0) (PW002780); Lysolipid incorporation into ER PC(14:0/14:0) (PW002783); Lysolipid incorporation into ER PC(16:0/16:0) (PW002784); Lysolipid incorporation into ER PC(16:1(11Z)/16:1(11Z)) (PW002786)

## Reactions
Adenosine triphosphate + water + PC(14:0/0:0) => ADP + phosphate + PC(14:0/0:0)
Adenosine triphosphate + water + PE(14:0/0:0) => ADP + phosphate + PE(14:0/0:0)
Adenosine triphosphate + water + Lyso-PS(14:0/0:0) => ADP + phosphate + Lyso-PS(14:0/0:0)
Lyso-PI(14:0/0:0) + Adenosine triphosphate + water => Lyso-PI(14:0/0:0) + ADP + phosphate
Lyso-PS(0:0/14:0) + Adenosine triphosphate + water => Lyso-PS(0:0/14:0) + ADP + phosphate
Adenosine triphosphate + water + Lyso-PI(0:0/14:0) => ADP + phosphate + Lyso-PI(0:0/14:0)

## Metabolites
Adenosine triphosphate; water; phosphate; ADP; PC(14:0/0:0); PE(14:0/0:0); Lyso-PI(0:0/14:0); Lyso-PS(0:0/14:0)

## Gene Ontology
Component: membrane; membrane part; intrinsic to membrane; integral to membrane; cell part
Function: adenyl ribonucleotide binding; hydrolase activity, acting on acid anhydrides, catalyzing transmembrane movement of substances; ATP binding; ion binding; cation binding; metal ion binding; substrate-specific transporter activity; transporter activity; lipid transporter activity; transmembrane transporter activity; phospholipid transporter activity; phospholipid-translocating ATPase activity; hydrolase activity; substrate-specific transmembrane transporter activity; ion transmembrane transporter activity; binding; magnesium ion binding; nucleoside binding; ATPase activity, coupled to transmembrane movement of ions; catalytic activity; purine nucleoside binding; ATPase activity, coupled to transmembrane movement of ions, phosphorylative mechanism; adenyl nucleotide binding; hydrolase activity, acting on acid anhydrides
Process: purine nucleoside triphosphate biosynthetic process; purine ribonucleoside triphosphate biosynthetic process; ATP biosynthetic process; nitrogen compound metabolic process; cellular nitrogen compound metabolic process; nucleobase, nucleoside, nucleotide and nucleic acid metabolic process; nucleobase, nucleoside and nucleotide metabolic process; establishment of localization; nucleoside phosphate metabolic process; transport; lipid transport; nucleotide metabolic process; phospholipid transport; purine nucleotide metabolic process; purine nucleotide biosynthetic process; metabolic process

## References
PMID 9169868, PMID 16847258, PMID 17330950, PMID 17287358, PMID 17563356, PMID 18407956

Protein: Probable phospholipid-transporting ATPase DNF1 (DNF1, YER166W, UniProt P32660)